LPS lipid A biosynthesis in Bacillus cereus (strain ATCC 10987 / NRS 248)

Class: Bacterial outer membrane biogenesis

Member: Bifunctional protein GlmU, gene glmU (BCE_0047), UniProt Q73FF9, EC 2.7.7.23, 2.3.1.157
  alpha-D-glucosamine 1-phosphate + acetyl-CoA = N-acetyl-alpha-D-glucosamine 1-phosphate + CoA + H(+) [RHEA:13725]
  N-acetyl-alpha-D-glucosamine 1-phosphate + UTP + H(+) = UDP-N-acetyl-alpha-D-glucosamine + diphosphate [RHEA:13509]
  Cofactors: Mg(2+)
  Location: Cytoplasm
  Function: Catalyzes the last two sequential reactions in the de novo biosynthetic pathway for UDP-N-acetylglucosamine (UDP-GlcNAc). The C-terminal domain catalyzes the transfer of acetyl group from acetyl coenzyme A to glucosamine-1-phosphate (GlcN-1-P) to produce N-acetylglucosamine-1-phosphate (GlcNAc-1-P), which is converted into UDP-GlcNAc by the transfer of uridine 5-monophosphate (from uridine 5-triphosphate), a reaction catalyzed by the N-terminal domain.
  Evidence for the pathway: by sequence model
